MNXR135553: 6-Deoxoteasterone:brassinosteroid C6-oxidase

Reaction: 6-deoxoteasterone + O2 = teasterone + H2O
Mass and charge balanced.
Compounds:
- 6-deoxoteasterone (MNXM735212; chebi:20716), C28H50O3, charge 0, SMILES CC(C)[C@H](C)[C@@H](O)[C@H](O)[C@@H](C)[C@H]1CC[C@H]2[C@@H]3CC[C@H]4C[C@@H](O)CC[C@]4(C)[C@H]3CC[C@]12C
- O2 (MNXM735438; chebi:15379), O2, charge 0, SMILES O=O
- teasterone (MNXM740746; chebi:26863), C28H48O4, charge 0, SMILES CC(C)[C@H](C)[C@@H](O)[C@H](O)[C@@H](C)[C@H]1CC[C@H]2[C@@H]3CC(=O)[C@H]4C[C@@H](O)CC[C@]4(C)[C@H]3CC[C@]12C
- H2O (WATER; mnx:WATER), H2O, charge 0, SMILES [H]O[H]
EC numbers: 1.14.-.-

The same reaction in each source database:
- ModelSEED rxn07288 (6-Deoxoteasterone:brassinosteroid C6-oxidase; R07455): O2 + 6-Deoxoteasterone = H2O + Teasterone
